The Dicarboxylate/Amino Acid:Cation (Na+ or H+) Symporter (DAACS) Family (TC 2.A.23)

Transporter Classification Database family. Class 2: Electrochemical Potential-driven Transporters; subclass 2.A: Porters (uniporters, symporters, antiporters).

The members of the DAACS family catalyze Na+ and/or H+ symport together with (a) a Krebs cycle dicarboxylate (malate, succinate, or fumarate), (b) a dicarboxylic amino acid (glutamate or aspartate), (c) a small, semipolar, neutral amino acid (Ala, Ser, Cys, Thr), (d) both neutral and acidic amino acids or (e) most zwitterionic and dibasic amino acids. The bacterial members are of about 450 (420-491) amino acyl residues while the mammalian proteins are of about 550 (503-574) residues in length. These proteins possess between ten and twelve hydrophobic segments per polypeptide chain. Two of them, human EAAT2 (TC #2.A.23.2.2) and E. coli GltP (TC #2.A.23.1.1) have been shown to be homotrimers (Gendreau et al., 2004). A specific topological model in which 7 α-helical TMSs are followed by a reentrant loop-pore structure followed by one final TMS is presented in Slotboom et al. (1999) and Leighton et al. (2002). Possibly, the transporter consists of eight TMSs, and one or two pore-loop structures that dip into the membrane (one between TMSs 6 and 7, the other between TMSs 7 and 8) in a fashion reminiscent of pore-loop structures found in VIC family ion channels (TC#1.A.1) (Grunewald et al., 2002). This family of transporters has been reviewed (Grewer et al. 2013). Functional up-regulation of GluTs may provide a pharmacotherapeutic approach for the management of chronic pain using pyridazine derivatives and beta-lactams (Gegelashvili and Bjerrum 2019). VGLUTs (TC# 2.A.1.14) and EAATs (TC# 2.A.23.2) may be targets for the treatment of Parkinson's Disease (PD). VGLUTs and EAATs can be used as clinical drug targets to achieve better efficacy (Li et al. 2021).

All of the bacterial proteins cluster together on the phylogenetic tree as do the mammalian proteins. The mammalian permeases that transport neutral amino acids cluster separately from those that are specific for the acidic amino acids. Among the mammalian proteins are neuronal excitatory amino acid neurotransmitter permeases. One of these (the GLT-1 L-glutamate/L-aspartate/D-aspartate transporter) has been shown to cotransport the neurotransmitter with 3 Na+ and 1 H+ and to countertransport 1 K+. The EAAT3 carrier (also called the EAAC1 carrier) uses Arg-447 to bind dicarboxylic amino acids in the presence of K+ but not monocarboxylic amino acids (Bendahan et al., 2001). Larsson et al. (2010) have identified the 3rd Na+ binding site and provided evidence for the mechanism of transport. Glutamate and Na+ binding activates an uncoupled chloride conductance in EAAT proteins, showing that they can function both as carriers and channels, and the two functions may arise from separate transmembrane domains (Ryan and Vandenberg 2006).

Some members of the DAACS family from animals, such as EAAT1, EAAT2, EAAT3 and EAAT4, can apparently be induced to function in a 'channel mode' wherein the transporter allows ion passage without being coupled to substrate translocation. This effect may involve a chloride-permeable, anion-selective channel. Some evidence suggests that the N- and C-termini of EAAT3 as well as two histidyl residues (in EAAT4) in the extracellular loop between TMSs 3 and 4 play a role in conversion to the channel mode (Li et al., 2000). The loop between TMSs 3 and 4 functions to allow regulation of this current by Zn2+ (Mitrovic et al., 2001). Distinct conformational states mediate carrier versus channel function, and a dynamic equilibrium exists between the two forms (Borre et al., 2002; Ryan et al., 2002). It is possible to isolate anion permeability mutants in TMS2 that show no change in glutamate transport (Ryan et al., 2004). EAAT4 but not EAAT2 anion channels display voltage-dependent gating that is modified by glutamate (Melzer et al., 2003). Possibly the channel activity is related to their trimeric structures (Gendreau et al., 2004). Torres-Salazar and Fahlke (2007) have reported that neuronal glutamate transporters (EAATs) vary in substrate transport rate but not in unitary anion channel conductance.

The 3-D structure of a member of the DAACS family has been determined (Boudker et al., 2007; Yernool et al., 2004) (see 2.A.23.1.5). The putative transporter is a bowl-shaped trimer with a solvent-filled extracellular basin extending halfway across the membrane bilayer. Each protomer harbors 8 TMSs and two reentrant helical hairpins. At the bottom of the basin are three independent binding sites, each cradled by two helical hairpins, reaching from opposite sides of the membrane. There are 3 independent translocation pathways. The first six transmembrane segments form a distorted 'amino-terminal cylinder' and provide all interprotomer contacts, whereas transmembrane segments TM7 and TM8, together with hairpins HP1 and HP2, coalesce to form a highly conserved core within the amino-terminal cylinder. It is proposed that transport of aspartate or glutamate is achieved by movements of the hairpins that allow alternating access to either side of the membrane. Helical hairpin 2 is the extracellular gate that controls access of aspartate and the ions to the internal binding site (Boudker et al., 2007). Molecular simulations have provided evidence for the substrate translocation pathway (Gu et al., 2009). The central cavity in trimeric glutamate transporters restricts ligand diffusion (Leary et al., 2011).

Excitatory amino acid transporters (EAATs) are essential for terminating glutamatergic synaptic transmission. They are not only coupled glutamate/Na+/H+/K+ transporters but also function as anion-selective channels. EAAT anion channels regulate neuronal excitability, and gain-of-function mutations in these proteins result in ataxia and epilepsy. Machtens et al. 2015 examined the prokaryotic homolog GltPh (TC# 2.A.23.1.5) and mammalian EAATs to determine how these transporters conduct anions. Whereas outward- and inward-facing GltPh conformations are nonconductive, lateral movement of the glutamate transport domain from intermediate transporter conformations results in formation of an anion-selective conduction pathway. Entry of anions into this pathway, and mutations of homologous pore-forming residues had analogous effects on GltPh simulations and EAAT2/EAAT4 measurements of single-channel currents and anion/cation selectivities. These findings provide a mechanistic framework of how neurotransmitter transporters can operate as anion-selective and ligand-gated ion channels (Machtens et al. 2015).

As noted above, EAATs couple the transport of glutamate to the co-transport of three Na+ ions and one H+ ion into the cell, and the counter-transport of one K+ ion out of the cell. The EAAT Cl- channel is activated by the binding of glutamate and Na+, but is thermodynamically uncoupled from glutamate transport and involves molecular determinants distinct from those responsible for glutamate transport (Qu et al. 2019).

Several O-Benzylated l-threo-beta-hydroxyaspartate derivatives have been developed as highly potent inhibitors of EAATs with TFB-TBOA ((2S,3S)-2-amino 3-((3-(4-(trifluoromethyl)benzamido)benzyl)oxy)succinic acid) standing out as a low-nanomolar inhibitor (Leuenberger et al. 2016).

The generalized transport reaction catalyzed by members of the DAACS family is: substrate (dicarboxylate or amino acid) (out) + 4 M+ [M+ =1 H+ and 3 Na+] (out) + K+ (in) → substrate (in) + 4M+ (in) +K+ (out)